Organism: Mus musculus
Source: MouseCyc (gene list; steps from MetaCyc)

Steps:
1. NAD(P)H + 2-oxoglutarate + ammonium + H+ <=> NAD(P)+ + H2O + L-glutamate (EC 1.4.1.3)
2. L-glutamate + ATP => γ-L-glutamyl 5-phosphate + ADP (EC 2.7.2.11)
3. γ-L-glutamyl 5-phosphate + NADPH + H+ => L-glutamate 5-semialdehyde + phosphate + NADP+ (EC 1.2.1.41)
4. L-glutamate + L-glutamate 5-semialdehyde => L-ornithine + 2-oxoglutarate (EC 2.6.1.13)

Genes (6): Glud1, Glud-ps, Oat, Otc, Ass1, Asl

Pathway name: arginine biosynthesis IV

Identifier: ARGININE-SYN4-PWY
Pathway class: L-Ornithine Biosynthesis
Expected taxonomic range: Viridiplantae; Metazoa
References: PMID 8761662, 12633501, 2507357, 8207021

Summary (from the reference record of this pathway):
General Background

L-ornithine is an amino acid, but it is not a component of proteins nor is it coded for by DNA. In mammals, it plays a role in the urea cycle for the disposal of ammonia where it is synthesized from L-arginine by arginase 1. It is also a precursor of L-arginine synthesis in the urea cycle and citrulline-nitric oxide cycle.

The initial steps of ornithine biosynthesis in lower organisms proceeds either via N acetylated intermediates or the use of a dedicated carrier protein to protect the intermediates. This is presumed to prevent the spontaneous cyclization of glutamate derivatives, which leads to proline biosynthesis [PMID 12633501]. Indeed in mammals, L-glutamate-5-semialdehyde can spontaneously cyclize to (S)-1-pyrroline-5-carboxylate, an intermediate in proline biosynthesis I. In lower organisms that lack the citrulline-nitric oxide cycle and urea cycle, ornithine participates in the de novo biosynthesis of L-arginine.

About this Pathway

This pathway describes the de novo biosynthesis of L-ornithine from 2-oxoglutarate which occurs in the mitochondria. L-glutamate is formed from 2-oxoglutarate within the mitochondrial matrix by the mitochondrial glutamate dehydrogenases [PMID 8207021]. L-glutamate is then converted to L-glutamate-5-semialdehyde by mitochondrial δ-1-pyrroline-5-carboxylate synthase [PMID 8761662].

The conversion of L-glutamate-5-semialdehyde to L-ornithine occurs within the mitochondrial lumen by ornithine aminotransferase [PMID 2507357]. At this point, L-ornithine can enter either citrulline-nitric oxide cycle or urea cycle to synthesize L-arginine.
